# chi-miR-193b-3p

Organism: Capra hircus
Source: miRTarBase
Content: experimentally tested microRNA to target interactions; genes are those of the organism named

Repressed targets with strong evidence (1):
- IGF2BP1 (insulin like growth factor 2 mRNA binding protein 1): Luciferase reporter assay, Western blotting, qRT-PCR, Immunofluorescence (site AATCA GGGAC ACT TGGGCCGG GGTGT); PMID 36555418
